Pathway: L-histidine biosynthesis
Organism: Nitrosospira multiformis (strain ATCC 25196 / NCIMB 11849 / C 71)

Class: Amino-acid biosynthesis

Sub-pathway: L-histidine from 5-phospho-alpha-D-ribose 1-diphosphate
Step 1 of 9: ATP phosphoribosyltransferase, gene hisG (Nmul_A0820), UniProt Q2YAU4, EC 2.4.2.17
  1-(5-phospho-beta-D-ribosyl)-ATP + diphosphate = 5-phospho-alpha-D-ribose 1-diphosphate + ATP [RHEA:18473]
  Location: Cytoplasm
  Evidence for the pathway: by sequence model
Step 1 of 9: ATP phosphoribosyltransferase regulatory subunit, gene hisZ (Nmul_A0442), UniProt Q2YBX1
  Location: Cytoplasm
  Function: Required for the first step of histidine biosynthesis. May allow the feedback regulation of ATP phosphoribosyltransferase activity by histidine.
  Evidence for the pathway: by sequence model
Step 2 of 9: Phosphoribosyl-ATP pyrophosphatase, gene hisE (Nmul_A0812), UniProt Q2YAV2, EC 3.6.1.31
  1-(5-phospho-beta-D-ribosyl)-ATP + H2O = 1-(5-phospho-beta-D-ribosyl)-5'-AMP + diphosphate + H(+) [RHEA:22828]
  Location: Cytoplasm
  Evidence for the pathway: by sequence model
Step 3 of 9: Phosphoribosyl-AMP cyclohydrolase, gene hisI (Nmul_A0813), UniProt Q2YAV1, EC 3.5.4.19
  1-(5-phospho-beta-D-ribosyl)-5'-AMP + H2O = 1-(5-phospho-beta-D-ribosyl)-5-[(5-phospho-beta-D-ribosylamino)methylideneamino]imidazole-4-carboxamide [RHEA:20049]
  Cofactors: Mg(2+), Zn(2+)
  Location: Cytoplasm
  Evidence for the pathway: by sequence model
Step 4 of 9: 1-(5-phosphoribosyl)-5-[(5-phosphoribosylamino)methylideneamino] imidazole-4-carboxamide isomerase, gene hisA (Nmul_A0815), UniProt Q2YAU9, EC 5.3.1.16
  1-(5-phospho-beta-D-ribosyl)-5-[(5-phospho-beta-D-ribosylamino)methylideneamino]imidazole-4-carboxamide = 5-[(5-phospho-1-deoxy-D-ribulos-1-ylimino)methylamino]-1-(5-phospho-beta-D-ribosyl)imidazole-4-carboxamide [RHEA:15469]
  Location: Cytoplasm
  Evidence for the pathway: by sequence model
Step 5 of 9: Imidazole glycerol phosphate synthase subunit HisF, gene hisF (Nmul_A0814), UniProt Q2YAV0, EC 4.3.2.10
  5-[(5-phospho-1-deoxy-D-ribulos-1-ylimino)methylamino]-1-(5-phospho-beta-D-ribosyl)imidazole-4-carboxamide + L-glutamine = D-erythro-1-(imidazol-4-yl)glycerol 3-phosphate + 5-amino-1-(5-phospho-beta-D-ribosyl)imidazole-4-carboxamide + L-glutamate + H(+) [RHEA:24793]
  Location: Cytoplasm
  Evidence for the pathway: by sequence model
Step 5 of 9: Imidazole glycerol phosphate synthase subunit HisH, gene hisH (Nmul_A0816), UniProt Q2YAU8, EC 4.3.2.10, 3.5.1.2
  5-[(5-phospho-1-deoxy-D-ribulos-1-ylimino)methylamino]-1-(5-phospho-beta-D-ribosyl)imidazole-4-carboxamide + L-glutamine = D-erythro-1-(imidazol-4-yl)glycerol 3-phosphate + 5-amino-1-(5-phospho-beta-D-ribosyl)imidazole-4-carboxamide + L-glutamate + H(+) [RHEA:24793]
  L-glutamine + H2O = L-glutamate + NH4(+) [RHEA:15889]
  Location: Cytoplasm
  Function: IGPS catalyzes the conversion of PRFAR and glutamine to IGP, AICAR and glutamate. The HisH subunit catalyzes the hydrolysis of glutamine to glutamate and ammonia as part of the synthesis of IGP and AICAR. The resulting ammonia molecule is channeled to the active site of HisF.
  Evidence for the pathway: by sequence model
Step 6 of 9: Imidazoleglycerol-phosphate dehydratase, gene hisB (Nmul_A0817), UniProt Q2YAU7, EC 4.2.1.19
  D-erythro-1-(imidazol-4-yl)glycerol 3-phosphate = 3-(imidazol-4-yl)-2-oxopropyl phosphate + H2O [RHEA:11040]
  Location: Cytoplasm
  Evidence for the pathway: by sequence model
Step 7 of 9: Histidinol-phosphate aminotransferase 1, gene hisC1 (Nmul_A0818), UniProt Q2YAU6, EC 2.6.1.9
  L-histidinol phosphate + 2-oxoglutarate = 3-(imidazol-4-yl)-2-oxopropyl phosphate + L-glutamate [RHEA:23744]
  Cofactors: pyridoxal 5'-phosphate
  Evidence for the pathway: by sequence model
Step 7 of 9: Histidinol-phosphate aminotransferase 2, gene hisC2 (Nmul_A2193), UniProt Q2Y6Y6, EC 2.6.1.9
  L-histidinol phosphate + 2-oxoglutarate = 3-(imidazol-4-yl)-2-oxopropyl phosphate + L-glutamate [RHEA:23744]
  Cofactors: pyridoxal 5'-phosphate
  Evidence for the pathway: by sequence model
Step 9 of 9: Histidinol dehydrogenase, gene hisD (Nmul_A0819), UniProt Q2YAU5, EC 1.1.1.23
  L-histidinol + 2 NAD(+) + H2O = L-histidine + 2 NADH + 3 H(+) [RHEA:20641]
  Cofactors: Zn(2+)
  Evidence for the pathway: by sequence model
